Nucleocytoplasmic transport - Homo sapiens (human)
KEGG pathway hsa03013
Organism: Homo sapiens (human) (Eukaryotes > Animals > Mammals > Primates)
Class: Genetic Information Processing > Translation

The exchange of molecules between the nucleus and cytoplasm is mediated through nuclear pore complexes (NPCs) embedded in the nuclear envelope. The NPC is composed of highly conserved, distinct structural modules: the inner pore ring, the cytoplasmic and nuclear rings as well as the cytoplasmic filaments and the nuclear basket. Nuclear transport receptors (e.g. importins and exportins) mediate translocation of cargos through the NPC. Cargo proteins harbouring a nuclear export signal (NES) bind to exportins and Ran-GTP to form an export complex in the nucleoplasm. Nuclear export of bulk mRNA is provided by the non-karyopherin transport proteins TAP-p15 in a Ran-GTP-independent manner. Several EJC factors are known to function in mRNA export.

Genes:
* POM121C (100101267): POM121 transmembrane nucleoporin C [K14316]
* SNUPN (10073): snurportin 1 [K13151]
* ALYREF (10189): Aly/REF export factor [K12881]
* SRRM1 (10250): serine and arginine repetitive matrix 1 [K13171]
* SAP18 (10284): Sin3A associated protein 18 [K14324]
* NXF1 (10482): nuclear RNA export factor 1 [K14284]
* IPO8 (10526): importin 8 [K18755]
* IPO7 (10527): importin 7 [K20223]
* NUP50 (10762): nucleoporin 50 [K14295]
* RNPS1 (10921): RNA binding protein with serine rich domain 1 [K14325]
* NUP42 (11097): nucleoporin 42 [K14321]
* XPOT (11260): exportin for tRNA [K14288]
* DDX19B (11269): DEAD-box helicase 19B [K18655; EC 5.6.2.7]
* NUP35 (129401): nucleoporin 35 [K14313]
* CSE1L (1434): chromosome segregation 1 like [K18423]
* EEF1A1 (1915): eukaryotic translation elongation factor 1 alpha 1 [K03231]
* EEF1A2 (1917): eukaryotic translation elongation factor 1 alpha 2 [K03231]
* CASC3 (22794): CASC3 exon junction complex subunit [K14323]
* NCBP2 (22916): nuclear cap binding protein subunit 2 [K12883]
* ACIN1 (22985): apoptotic chromatin condensation inducer 1 [K12875]
* XPO7 (23039): exportin 7 [K18460]
* NUP205 (23165): nucleoporin 205 [K14310]
* XPO6 (23214): exportin 6 [K25204]
* NUP210 (23225): nucleoporin 210 [K14314]
* NUP160 (23279): nucleoporin 160 [K14303]
* NUP188 (23511): nucleoporin 188 [K14311]
* TNPO3 (23534): transportin 3 [K15436]
* KPNA6 (23633): karyopherin subunit alpha 6 [K15042]
* NUP62 (23636): nucleoporin 62 [K14306]
* AHCTF1 (25909): AT-hook containing transcription factor 1 [K25129]
* UPF2 (26019): UPF2 regulator of nonsense mediated mRNA decay [K14327]
* GLE1 (2733): GLE1 RNA export mediator [K18723]
* NXT1 (29107): nuclear transport factor 2 like export factor 1 [K14285]
* TNPO2 (30000): transportin 2 [K18727]
* NUP43 (348995): nucleoporin 43 [K14305]
* KPNA1 (3836): karyopherin subunit alpha 1 [K23940]
* KPNB1 (3837): karyopherin subunit beta 1 [K14293]
* KPNA2 (3838): karyopherin subunit alpha 2 [K15043]
* KPNA3 (3839): karyopherin subunit alpha 3 [K23583]
* KPNA4 (3840): karyopherin subunit alpha 4 [K23583]
* KPNA5 (3841): karyopherin subunit alpha 5 [K15042]
* TNPO1 (3842): transportin 1 [K18752]
* IPO5 (3843): importin 5 [K20222]
* SUMO4 (387082): small ubiquitin like modifier 4 [K12160]
* NCBP2L (392517): nuclear cap binding protein subunit 2 like [K12883]
* KPNA7 (402569): karyopherin subunit alpha 7 [K15043]
* MAGOH (4116): mago homolog, exon junction complex subunit [K12877]
* NCBP1 (4686): nuclear cap binding protein subunit 1 [K12882]
* NUP88 (4927): nucleoporin 88 [K14318]
* NUP98 (4928): nucleoporin 98 and 96 precursor [K14297]
* NMD3 (51068): NMD3 ribosome export adaptor [K07562]
* IPO11 (51194): importin 11 [K25201]
* PHAX (51808): phosphorylated adaptor for RNA export [K14291]
* NUP54 (53371): nucleoporin 54 [K14308]
* PNN (5411): pinin, desmosome associated protein [K13114]
* MAGOHB (55110): mago homolog B, exon junction complex subunit [K12877]
* TMEM33 (55161): transmembrane protein 33 [K20724]
* DDX19A (55308): DEAD-box helicase 19A [K18655; EC 5.6.2.7]
* IPO9 (55705): importin 9 [K20224]
* NDC1 (55706): NDC1 transmembrane nucleoporin [K14315]
* NUP133 (55746): nucleoporin 133 [K14300]
* NXT2 (55916): nuclear transport factor 2 like export factor 2 [K14285]
* NXF3 (56000): nuclear RNA export factor 3 [K14284]
* NXF2 (56001): nuclear RNA export factor 2 [K14284]
* NUP107 (57122): nucleoporin 107 [K14301]
* THOC2 (57187): THO complex subunit 2 [K12879]
* XPO5 (57510): exportin 5 [K14289]
* RAN (5901): RAN, member RAS oncogene family [K07936]
* RANBP2 (5903): RAN binding protein 2 [K12172; EC 2.3.2.-]
* RANGAP1 (5905): Ran GTPase activating protein 1 [K14319]
* SENP2 (59343): SUMO specific peptidase 2 [K03345; EC 3.4.22.68]
* UPF1 (5976): UPF1 RNA helicase and ATPase [K14326; EC 5.6.2.5, 5.6.2.3]
* SEC13 (6396): SEC13 homolog, nuclear pore and COPII component [K14004]
* XPO4 (64328): exportin 4 [K25203]
* RANBP17 (64901): RAN binding protein 17 [K24115]
* UPF3B (65109): UPF3B regulator of nonsense mediated mRNA decay [K14328]
* UPF3A (65110): UPF3A regulator of nonsense mediated mRNA decay [K14328]
* SUMO3 (6612): small ubiquitin like modifier 3 [K12160]
* SUMO2 (6613): small ubiquitin like modifier 2 [K12160]
* TPR (7175): translocated promoter region, nuclear basket protein [K09291]
* NXF2B (728343): nuclear RNA export factor 2B [K14284]
* UBE2I (7329): ubiquitin conjugating enzyme E2 I [K10577]
* SUMO1 (7341): small ubiquitin like modifier 1 [K12160]
* XPO1 (7514): exportin 1 [K14290]
* NUP37 (79023): nucleoporin 37 [K14302]
* DDX39B (7919): DExD-box helicase 39B [K12812; EC 5.6.2.7]
* THOC6 (79228): THO complex subunit 6 [K13175]
* IPO4 (79711): importin 4 [K20221]
* NUP85 (79902): nucleoporin 85 [K14304]
* THOC7 (80145): THO complex subunit 7 [K13176]
* NUP214 (8021): nucleoporin 214 [K14317]
* AAAS (8086): aladin WD repeat nucleoporin [K14320]
* SEH1L (81929): SEH1 like nucleoporin [K14299]
* PYM1 (84305): PYM1 exon junction complex associated factor [K14294]
* THOC3 (84321): THO complex subunit 3 [K12880]
* RAE1 (8480): ribonucleic acid export 1 [K14298]
* THOC5 (8563): THO complex subunit 5 [K13174]
* NUP210L (91181): nucleoporin 210 like [K14314]
* POM121L2 (94026): POM121 transmembrane nucleoporin like 2 [K14316]
* NUP155 (9631): nucleoporin 155 [K14312]
* IPO13 (9670): importin 13 [K25202]
* NUP93 (9688): nucleoporin 93 [K14309]
* EIF4A3 (9775): eukaryotic translation initiation factor 4A3 [K13025; EC 5.6.2.7]
* NUP58 (9818): nucleoporin 58 [K14307]
* POM121 (9883): POM121 transmembrane nucleoporin [K14316]
* RBM8A (9939): RNA binding motif protein 8A [K12876]
* NUP153 (9972): nucleoporin 153 [K14296]
* THOC1 (9984): THO complex subunit 1 [K12878]

Drugs:
* Selinexor (USAN/INN); Verdinexor (USAN/INN); Risdiplam (JAN/USAN/INN); Eltanexor (USAN/INN); Zotatifin (USAN/INN); Obefazimod (USAN)

Related pathways:
* mRNA surveillance pathway

References:
* Tran EJ and Wente SR. Dynamic nuclear pore complexes: life on the edge. Cell 125:1041-53 (2006) doi:10.1016/j.cell.2006.05.027
* Rodriguez MS et al. Nuclear export of RNA. Biol Cell 96:639-55 (2004) doi:10.1016/j.biolcel.2004.04.014
* Palancade B and Doye V. Sumoylating and desumoylating enzymes at nuclear pores: underpinning their unexpected duties? Trends Cell Biol 18:174-83 (2008) doi:10.1016/j.tcb.2008.02.001
* Reed R and Cheng H. TREX, SR proteins and export of mRNA. Curr Opin Cell Biol 17:269-73 (2005) doi:10.1016/j.ceb.2005.04.011
* Tange TO et al. Biochemical analysis of the EJC reveals two new factors and a stable tetrameric protein core. RNA 11:1869-83 (2005) doi:10.1261/rna.2155905
* Beck M et al. Alterations of the nuclear transport system in hepatocellular carcinoma - New basis for therapeutic strategies. J Hepatol 67:1051-1061 (2017) doi:10.1016/j.jhep.2017.06.021
